# SIRT6 (sirtuin 6)

Organism: Homo sapiens
Source: PhosphoSitePlus regulatory sites

Modified sites with a known effect (10):
- S10 phosphorylation: VNYAAGLsPYADKGK | process: DNA repair, induced | PMID 27568560
- K33 acetylation: PPEELERkVWELARL | process: chromatin organization, altered; cell growth, inhibited; DNA repair, inhibited | PMID 32538779
- K33 ubiquitylation: PPEELERkVWELARL | function: protein degradation | process: carcinogenesis, induced | PMID 33903120
- K128 ubiquitylation: RSGFPRDkLAELHGN | domain SIR2 | function: protein degradation | process: carcinogenesis, induced | PMID 33903120
- K128 acetylation: RSGFPRDkLAELHGN | function: molecular association, regulation; intracellular localization; enzymatic activity, inhibited | process: carcinogenesis, induced; transcription, induced | protein binding: FOXA2 (disrupted) | note: attenuates SIRT6 tumorsuppressive activity in NSCLC cells, decreases SIRT6 recruitment to the promoter of ZEB2 | PMID 37566546
- K160 acetylation: VVGTMGLkATGRLCT | function: molecular association, regulation; intracellular localization; enzymatic activity, inhibited | process: carcinogenesis, induced; transcription, induced | protein binding: FOXA2 (disrupted) | note: attenuates SIRT6 tumorsuppressive activity in NSCLC cells, decreases SIRT6 recruitment to the promoter of ZEB2 | PMID 37566546
- K160 ubiquitylation: VVGTMGLkATGRLCT | domain SIR2 | function: protein degradation | process: carcinogenesis, induced; cell motility, induced; cell growth, induced; transcription, induced | PMID 29217762
- K170 ubiquitylation: GRLCTVAkARGLRAC | domain SIR2 | function: protein stabilization | process: DNA repair, induced; transcription, inhibited | note: decrease in acetylation | PMID 24043303
- K267 acetylation: EVMTRLMkHLGLEIP | function: molecular association, regulation; intracellular localization; enzymatic activity, inhibited | process: carcinogenesis, induced; transcription, induced | protein binding: FOXA2 (disrupted) | note: attenuates SIRT6 tumorsuppressive activity in NSCLC cells, decreases SIRT6 recruitment to the promoter of ZEB2 | PMID 37566546
- S338 phosphorylation: PKRERPTsPAPHRPP | function: protein degradation; molecular association, regulation; intracellular localization; phosphorylation | process: DNA repair, induced; carcinogenesis, induced; cell growth, induced; apoptosis, inhibited | protein binding: NUP88 (induced); NUP155 (induced); NUP85 (induced); NUP214 (induced); NUP35 (induced) | note: regulates phosphorylation of ATM and CHK2, confers resistance to doxorubicin | PMID 24163442; 25074979; 34359939

Protein type: DEACETYLASE; DEUBIQUITINASE; Deacetylase; EC 2.4.2.31; EC 3.5.1.-; Transferase
UniProt: Q8N6T7
